Automatic matches of the figure's words to Homo sapiens gene names (unchecked): APOA1, LDLR, SCAP, CYP27A1, ABCA1

Caption: The role of mitochondrial cholesterol trafficking in regulation of macrophage sterol metabolism. Increased expression of steroidogenic acute regulatory protein (StAR, STARD1) or 18 kDa translocator protein (TSPO) drive cholesterol trafficking to mitochondrial sterol 27-hydroxylase (CYP27A1), enhancing endogenous production of oxysterols (24-, 25- and 27-hydroxycholesterol), in turn activating liver X receptors (LXR) and enhancing cholesterol efflux to apolipoprotein A-I (Apo AI) via ATP binding cassette transporter A1 (ABCA1). One current model for cholesterol transfer from the outer (OMM) to inner (IMM) mitochondrial membrane, derived from studies in steroidogenic cells, involves a complex of proteins, including StAR, TSPO, voltage-dependent anion channel (VDAC), regulatory subunits of protein kinase A (PKA-R1α), acyl CoA binding domains-1 and -3, ATPase family AAA domain-containing protein 3A (ASTAD3A) and optic atrophy type 1 proteins. Exogenous cholesterol delivered to the endocytic pathway via lipoprotein or scavenger receptors is transported either to the plasma membrane, enhancing cholesterol efflux via ABCA1, to lipid poor acceptors such as Apo AI or Apo E, or delivered to the endoplasmic reticulum (ER), retaining the Sterol Regulatory Element Binding Protein (SREBP)/SREBP-cleavage activating protein (SCAP) complex, in turn reducing cholesterol biosynthesis. Oxysterols enhance this process by binding to Insig-1/2 (insulin-induced gene-1 or -2). Excess cholesterol is esterified via Acyl CoA: Cholesterol Acyltransferase-1 (ACAT-1), and stored in lipid droplets within the cytoplasm as “foamy” droplets. nCEH: Neutral cholesteryl ester hydrolase; FC: Free cholesterol; CE: Cholesteryl ester: NPC-1/NPC-2: Niemann-Pick C1/C2 protein; StAR: Steroidogenic acute regulatory protein: RXR: Retinoic acid receptor.
Paper: Mitochondrial function and regulation of macrophage sterol metabolism and inflammatory responses. Annette Graham, et al. World J Cardiol. 2015 May 26;7(5):277-286. PMC4438467, Figure 1
Pathway figure: Mitochondrial cholesterol trafficking in regulation of macrophage sterol metabolism
